MNXR133450: isochorismatase

Reaction: 2,3-Dihydroxy-6-cyclohexene-1-carboxylic acid (MNXM165593) + pyruvate (MNXM23) = 4,5-Dihydroisochorismate (MNXM166288) + H2O (WATER)
Not balanced or not checked.
Compounds:
- 2,3-Dihydroxy-6-cyclohexene-1-carboxylic acid (MNXM165593; sabiorkM:22884), C7H10O4, charge 0, SMILES O=C(O)C1=CCCC(O)C1O
- pyruvate (MNXM23; chebi:15361), C3H3O3, charge -1, SMILES CC(=O)C(=O)[O-]
- 4,5-Dihydroisochorismate (MNXM166288; sabiorkM:22878)
- H2O (WATER; mnx:WATER), H2O, charge 0, SMILES [H]O[H]
EC numbers: 3.3.2.1 (isochorismatase)

The same reaction in each source database:
- SABIO-RK 7758: H2O + 4,5-Dihydroisochorismate = Pyruvate + 2,3-Dihydroxy-6-cyclohexene-1-carboxylic acid
